Regulator: MZF1
Type: protein
Organism: Homo sapiens
Identifier: P28698
Protein name: Myeloid zinc finger 1

Targets:
1. MZF1 increases the expression of CCN2 by transcriptional regulation (indirect). PMID 25899830
2. MZF1 increases the expression of CCN3 by transcriptional regulation (indirect). PMID 25899830
3. MZF1 increases the expression of PRKCA by transcriptional regulation. PMID 16297876, PMID 26010542